Cardiac myocyte signaling coupled to phosphodiesterase (PDE) 5
Cardiac Role of Cyclic-GMP Hydrolyzing Phosphodiesterase Type 5: From Experimental Models to Clinical Trials. David A. Kass. Curr Heart Fail Rep. ;9(3):192-199. PMC3408604, F1

Cardiac myocyte signaling coupled to phosphodiesterase (PDE) 5. Cyclic GMP (cGMP) is generated by two mechanisms: a nitric oxide synthase (NOS)-soluble guanylate cyclase (sGC) coupled pathway, and membrane natriuretic receptor-guanylate cyclase (NPR-A/B, rGC) pathway. These two pools of cGMP interact with different effectors – namely other PDEs that regulate both cGMP and cyclic adenosine monophosphate (cAMP), and protein kinase G (PKG). PDE5 is a cGMP-selective PDE that is also activated by cGMP binding to the enzyme as well as PKG phosphorylation of the enzyme. sGC-generated cGMP can both augment and reduce cAMP in the cell by inhibiting PDE3 and activating PDE2, respectively. Inhibiting PDE5 also augments cGMP from this pool, and while this has been proposed to modulate PDE3 in the right ventricle [], this has not been observed for the left ventricle. PDE5-modulated cGMP pools do not appear to impact cAMP-dependent signaling in normal adult myocytes []. Natriuretic peptide receptor (NPR)–coupled cGMP does not normally interact with PDE5; indeed the precise PDE responsible for modulating this pool remains unclear.Cardiac stress regulation by PDE5 inhibition is primarily controlled by PKG targeting, and PDE5 inhibition enhances PKG signaling to stimulate these pathways. Shown on the left side are sarcomere proteins, sarcoplasmic reticulum (SR) calcium handling proteins (PLB [phospholamban]), mitochondrial signaling involving ATP-sensitive potassium channels (KATP), mitogen activated kinases (MAPK), calcineurin (Cn), Rho-activated kinase (ROCK), protein kinase Cα (PKCα) their regulation of nuclear transcription factors (nuclear factor of activated T-cells [NFAT], myocyte enhancer factor-2 [MEF2], SRF, and GATA4). Upstream, these activators are blunted by PKG due to direct inhibition of transient receptor potential channel 6 (TRPC6), and regulator of G-coupled signaling 2 and −4 (RGS2/4) coupled inhibition of Gq-coupled receptors.At1 angiotensin I; Et1 endothelin 1; a-AR α-adrenergic receptor).

Text mining of the figure suggests these Homo sapiens genes: TRPC6, SRF, GATA4
